CCNL2: pathway-derived functional interactions
Reactome functional interaction network. Organism: Homo sapiens.

CCNL2 is acted on by [expression control] CTCFL, ELF1, FOS, NFYA, NFYB, SP2.